pristane
Mus musculus, Comparative Toxicogenomics Database, MeSH C009042

Pristane results in increased expression of mRNA:
- Nos2, Ptger1, Ptger3, Ptger4, Ptgs2 (PMID 15075356)

Pristane results in increased expression of protein:
- Ctsd (PMID 8812242)

Interactions in context:
- [pristane co-treated with Cromolyn Sodium] results in increased expression of CTSD protein (PMID 8812242)
- IL12A protein affects the susceptibility to pristane (PMID 12911539)
- OGG1 gene mutant form results in increased susceptibility to pristane (PMID 33072095)

Effects on cell and tissue processes:
- [pristane co-treated with Cromolyn Sodium] results in increased apoptotic cell clearance, in Peritoneum, Macrophages (PMID 8812242)
- pristane results in increased apoptotic cell clearance, in Peritoneum, Macrophages (PMID 8812242)
- [OGG1 gene mutant form results in increased susceptibility to pristane] which results in increased type I interferon production, in Skin (PMID 33072095)
